Lipid IV(A) biosynthesis in Rickettsia conorii (strain ATCC VR-613 / Malish 7)

Class: Glycolipid biosynthesis

Sub-pathway: lipid IV(A) from (3R)-3-hydroxytetradecanoyl-[acyl-carrier-protein] and UDP-N-acetyl-alpha-D-glucosamine
Step 1 of 6: Acyl-[acyl-carrier-protein]--UDP-N-acetylglucosamine O-acyltransferase, gene lpxA (RC0008), UniProt Q92JQ9, EC 2.3.1.129
  a (3R)-hydroxyacyl-[ACP] + UDP-N-acetyl-alpha-D-glucosamine = a UDP-3-O-[(3R)-3-hydroxyacyl]-N-acetyl-alpha-D-glucosamine + holo-[ACP] [RHEA:67812]
  Location: Cytoplasm
  Function: Involved in the biosynthesis of lipid A, a phosphorylated glycolipid that anchors the lipopolysaccharide to the outer membrane of the cell.
  Evidence for the pathway: by sequence model
Step 2 of 6: UDP-3-O-acyl-N-acetylglucosamine deacetylase, gene lpxC (RC0339), UniProt Q92IT1, EC 3.5.1.108
  a UDP-3-O-[(3R)-3-hydroxyacyl]-N-acetyl-alpha-D-glucosamine + H2O = a UDP-3-O-[(3R)-3-hydroxyacyl]-alpha-D-glucosamine + acetate [RHEA:67816]
  Cofactors: Zn(2+)
  Evidence for the pathway: by sequence model
Step 6 of 6: Tetraacyldisaccharide 4'-kinase, gene lpxK (RC1092), UniProt Q92GN1, EC 2.7.1.130
  a lipid A disaccharide + ATP = a lipid IVA + ADP + H(+) [RHEA:67840]
  Function: Transfers the gamma-phosphate of ATP to the 4'-position of a tetraacyldisaccharide 1-phosphate intermediate (termed DS-1-P) to form tetraacyldisaccharide 1,4'-bis-phosphate (lipid IVA).
  Evidence for the pathway: by sequence model
